MNXR110935: acyl-CoA:malonyl-CoA C-acyltransferase (dihydromonacolin L-[acp]-forming)

Reaction: S-adenosyl-L-homocysteine + 9 CO2 + Dihydromonacolin L-[acyl-carrier protein] + 11 NADP(+) + 9 CoA + 6 H2O = 9 malonyl-CoA + S-adenosyl-L-methionine + 11 NADPH + Acyl-carrier protein
Not balanced or not checked.
Compounds:
- S-adenosyl-L-homocysteine (MNXM1102167; chebi:57856), C14H20N6O5S, charge 0, SMILES NC1=NC=NC2=C1N=CN2[C@@H]1O[C@H](CSCC[C@H]([NH3+])C(=O)[O-])[C@@H](O)[C@H]1O
- CO2 (MNXM13; chebi:16526), CO2, charge 0, SMILES O=C=O
- Dihydromonacolin L-[acyl-carrier protein] (MNXM148223; keggC:C21108), C19H31O3S*, charge 0, SMILES [*]SC(=O)C[C@H](O)C[C@H](O)CC[C@@H]1[C@H]2CC[C@@H](C)C[C@@H]2C=C[C@@H]1C
- NADP(+) (MNXM5; chebi:58349), C21H25N7O17P3, charge -3, SMILES NC(=O)C1=CC=C[N+]([C@@H]2O[C@H](COP(=O)([O-])OP(=O)([O-])OC[C@H]3O[C@@H](N4C=NC5=C4N=CN=C5N)[C@H](OP(=O)([O-])[O-])[C@@H]3O)[C@@H](O)[C@H]2O)=C1
- CoA (MNXM727276; chebi:57287), C21H32N7O16P3S, charge -4, SMILES CC(C)(COP(=O)([O-])OP(=O)([O-])OC[C@H]1O[C@@H](N2C=NC3=C2N=CN=C3N)[C@H](O)[C@@H]1OP(=O)([O-])[O-])[C@@H](O)C(=O)NCCC(=O)NCCS
- H2O (WATER; mnx:WATER), H2O, charge 0, SMILES [H]O[H]
- malonyl-CoA (MNXM1106093; chebi:57384), C24H33N7O19P3S, charge -5, SMILES CC(C)(COP(=O)([O-])OP(=O)([O-])OC[C@H]1O[C@@H](N2C=NC3=C2N=CN=C3N)[C@H](O)[C@@H]1OP(=O)([O-])[O-])[C@@H](O)C(=O)NCCC(=O)NCCSC(=O)CC(=O)[O-]
- S-adenosyl-L-methionine (MNXM1363767; chebi:59789), C15H23N6O5S, charge 1, SMILES C[S+](CC[C@H]([NH3+])C(=O)[O-])C[C@H]1O[C@@H](N2C=NC3=C2N=CN=C3N)[C@H](O)[C@@H]1O
- NADPH (MNXM738702; chebi:57783), C21H26N7O17P3, charge -4, SMILES NC(=O)C1=CN([C@@H]2O[C@H](COP(=O)([O-])OP(=O)([O-])OC[C@H]3O[C@@H](N4C=NC5=C4N=CN=C5N)[C@H](OP(=O)([O-])[O-])[C@@H]3O)[C@@H](O)[C@H]2O)C=CC1
- Acyl-carrier protein (MNXM740694; keggC:C00229), H4S*, charge 0, SMILES [H]S[*]([H])([H])[H]
EC numbers: 2.3.1.161 (lovastatin nonaketide synthase)

The same reaction in each source database:
- KEGG R07251 (acyl-CoA:malonyl-CoA C-acyltransferase (dihydromonacolin L-[acp]-forming)): 9 Malonyl-CoA + 11 NADPH + 10 H+ + S-Adenosyl-L-methionine + Acyl-carrier protein <=> Dihydromonacolin L-[acyl-carrier protein] + 9 CoA + 9 CO2 + 11 NADP+ + S-Adenosyl-L-homocysteine + 6 H2O
